The liver is the major source of elevated serum lipocalin-2 levels after bacterial infection or partial hepatectomy: a critical role for IL-6/STAT3
The liver is the major source of elevated serum lipocalin-2 levels after bacterial infection or partial hepatectomy: a critical role for IL-6/STAT3. Ming-Jiang Xu, et al. Hepatology. ;61(2):692-702. PMC4303493, F8

Hepatocytes contribute to 25% of the basal levels of LCN2 protein (approximately 62 ng/ml) but are primarily responsible for the production of the highly elevated serum LCN2 protein levels following bacterial infection or PHx. This production is mainly dependent on the activation of the hepatic STAT3 signaling pathway activated by IL-6. Thus, hepatocyte-derived LCN2 proteins play an important role in controlling bacterial infection and promoting liver regeneration.
